fusarielin A
Homo sapiens, Comparative Toxicogenomics Database, MeSH C092174

Interactions in context:
- ESR1 protein results in increased susceptibility to fusarielin A (PMID 22982765)
- ESR1 protein results in increased susceptibility to fusarielin A analog (PMID 22982765)
